Target: TMEM71
Organism: Homo sapiens
Identifier: Q6P5X7
Protein name: Transmembrane protein 71

Regulation collected from pathway and interaction resources:
- FOXP3 (Forkhead box protein P3) regulates transcription of TMEM71 [HTRIdb; PMID 20554955]
- ING2 (Inhibitor of growth protein 2) regulates transcription of TMEM71 [TRRUST; PMID 20676127]

Intercellular roles and location: intracellular, transmembrane